TKTL1 (Homo sapiens): relations recorded in Comparative Toxicogenomics Database
Pathway Commons computed the links between genes from records about chemicals. Many just mean that two genes share a chemical or a treatment in the cited papers.

TKTL1 has its expression controlled by IL15 [PMID 27129235]; NOG [PMID 27188386].
TKTL1 is affected by 2,2',4,4',5,5'-hexachlorobiphenyl [PMID 23146750]; 2,2',4,4'-Tetrabromodiphenyl ether [PMID 23146750]; 4,4'-sulfonyldiphenol [PMID 31601247]; 5-aza-2'-deoxycytidine [PMID 17194187, 21856257]; CGP 52608 [PMID 28238834]; N(alpha)-methyl-L-tryptophan [PMID 31054353]; acrylamide [PMID 28959563, 32763439]; amiodarone [PMID 19774075]; benzo[a]pyrene [PMID 27901495]; carbamazepine [PMID 25979313]; dioxygen [PMID 27129235]; dorsomorphin [PMID 27188386]; folic acid [PMID 21867686]; gold molecular entity [PMID 34973136]; panobinostat [PMID 27188386]; paracetamol [PMID 26690555]; sodium arsenite [PMID 17879257]; trichostatin A [PMID 24935251, 26272509, 27188386]; valproic acid [PMID 23179753, 24383497, 25979313, 26272509, 27188386, 29154799].
TKTL1 is in a complex with RORA.